A KEGG ortholog group

Reactions catalysed:
2,6-Dihydroxypyridine + Oxygen + NADH + H+ <=> 2,3,6-Trihydroxypyridine + NAD+ + H2O (R04130)

Pathways:
Nicotinate and nicotinamide metabolism (map00760)
Microbial metabolism in diverse environments (map01120)

Functional classification:
Enzymes > 1. Oxidoreductases > 1.14  Acting on paired donors, with incorporation or reduction of molecular oxygen > 1.14.13  With NADH or NADPH as one donor, and incorporation of one atom of oxygen into the other donor > 1.14.13.10  this ortholog

This ortholog is 2,6-dihydroxypyridine 3-monooxygenase.
KEGG ortholog K19189
Symbol: dhpH
EC: 1.14.13.10

Cross-references:
GO: 0018663

References:
Baitsch D et al. Gene cluster on pAO1 of Arthrobacter nicotinovorans involved in degradation of the plant alkaloid nicotine: cloning, purification, and characterization of 2,6-dihydroxypyridine 3-hydroxylase. J Bacteriol 183:5262-7 (2001) doi:10.1128/JB.183.18.5262-5267.2001
